Pathway: lipoprotein biosynthesis (diacylglyceryl transfer)
Organism: Brucella melitensis biotype 1 (strain ATCC 23456 / CCUG 17765 / NCTC 10094 / 16M)

Class: Protein modification

Member: Phosphatidylglycerol--prolipoprotein diacylglyceryl transferase, gene lgt (BMEI0488), UniProt Q8YIF6, EC 2.5.1.145
  L-cysteinyl-[prolipoprotein] + a 1,2-diacyl-sn-glycero-3-phospho-(1'-sn-glycerol) = an S-1,2-diacyl-sn-glyceryl-L-cysteinyl-[prolipoprotein] + sn-glycerol 1-phosphate + H(+) [RHEA:56712]
  Location: Cell inner membrane; Multi-pass membrane protein
  Evidence for the pathway: by sequence model
